Reaction: H+ + NADPH + O2 + 4-Ethylphenol <-> H2O + NADP+ + 1-(4'-Hydroxyphenyl)ethanol (SABIO-RK)